Organism: Pseudomonas aeruginosa PAO1
Location: Cytoplasmic Membrane
General function: toxin biosynthetic process

Protein: hypothetical protein (PA3109); also called cvpA